SynGO synapse annotation of Stxbp1
Organism: Mus musculus
Type: Gene Ontology causal activity model
Rationale: Lower or higher expression of Munc18-1, using either munc18-1 null heterozygous neurons or acute over expression of the protein had parallel effects on the pool of releasable vesicles. Experimental description: 11545717 (cDNA) and 10657302 (mouse)

Annotated activities:
1. activity of Stxbp1 [cell-based assay, knockout, over expression analysis, patch-clamp recording: PMID 17110441]
   part of: synaptic vesicle priming (occurs in glutamatergic synapse (part of hippocampal formation)) [PMID 17110441]

Gene products: Stxbp1